Organism: Homo sapiens
Category: Metabolite Pathway / Drug Action

Summary
Norepinephrine is a sympathomimetic that is regularly found to be the primary neurotransmitter in postganglionic neurons. When taken pharmacologically it acts on the sympathetic nervous system in the heart and the blood vessels. It is mainly used pharmacologically for hypotension and vasodilatory shock states. It acts on all adrenergic receptors, but the main mechanism of action is on the alpha 1A receptor in blood vessel smooth muscles, and the beta 1 receptor in heart muscles. In the heart Norepinephrine activates beta adrenergic receptors, either 1, 2, or 3 although the most common in the heart is beta-1 adrenergic receptor. This receptor activates the G-coupled receptor cascase which activates cAMP-dependent protein kinase which activates voltage-gated calcium channels. The voltage-gated calcium channels allow calcium to enter the cell. The calcium activates the ryanodine receptor on the sarcoplasmic reticulum in order to release more calcium into the cytosol. This calcium binds with troponin to activate tropomyosin which leads to contraction of the heart. Myosin, with an ADP and phosphate attached, binds to actin to form a cross bridge. Myosin performs a powerstroke, drawing the actin filaments together. Many actin filaments pulled together at the same time leads to muscle contraction.

Proteins
Tropomyosin alpha-1 chain (TPM1, P09493); Tropomyosin beta chain (TPM2, P07951); Beta-1 adrenergic receptor (ADRB1, P08588); Ryanodine receptor 2 (RYR2, Q92736); cAMP-dependent protein kinase type I-alpha regulatory subunit (PRKAR1A, P10644); Sodium/calcium exchanger 1 (SLC8A1, P32418); Sarcoplasmic/endoplasmic reticulum calcium ATPase 2 (ATP2A2, P16615); cAMP-dependent protein kinase catalytic subunit alpha (PRKACA, P17612)

Compounds and other labels in the diagram
Adenosine diphosphate; Adenosine triphosphate; Calcium; Norepinephrine; Phosphate; Sodium; Troponin; Water

References
PMID 29126136, PMID 10441323, PMID 10441324, PMID 2844796, PMID 1374913, PMID 11241183, PMID 14702039, PMID 15046072, PMID 8809036, PMID 11159936, PMID 12891677

Pathway: Norepinephrine Beta-1 Adrenergic Cardiac Action Pathway (SMP0126438, PW128036)